STX18: pathway-derived functional interactions
Reactome functional interaction network. Organism: Homo sapiens.

- STX18 is functionally linked, without direction, to [same complex, shared input] ARCN1, COPA, COPB1, COPB2, COPE, COPG1, COPG2, COPZ1, COPZ2, KDELR1, KDELR2, KDELR3, NAPA, NBAS, NSF, RAB1B, RINT1, SEC22B, SURF4, TMED10, TMED2, TMED3, TMED7, TMED9, ZW10.
- STX18 is functionally linked, without direction, to [same complex] BNIP1, USE1.
- STX18 is functionally linked, without direction, to [shared input] CENPE, KIF11, KIF15, KIF18A, KIF22, KIF23, KIF26A, KIF2A, KIF2B, KIF2C, KIF3A, KIF3B, KIF3C, KIF4A, KIF4B, KIF5A, KIFAP3, KLC1, KLC2, RACGAP1.